SERPINB4: innate immunity interactions
Curated in InnateDB. Organism: Homo sapiens.

MAPK8 physically interacts with SERPINB4 (physical interaction). antibody array, squamous epithelial cell, oral squamous cell carcinoma cell line, PMID 16549498; coimmunoprecipitation, keratinocyte, keratinocyte cell line, PMID 16549498; pull down, PMID 16549498
ZSCAN20 interacts with SERPINB4 (physical association). anti tag coimmunoprecipitation, epithelial cell, embryonic kidney cell line, PMID 26186194